Location of differentially expressed genes (indicated by red boxes) in the purine metabolic pathway
Correlation Analysis between AK1 mRNA Expression and Inosine Monophosphate Deposition in Jingyuan Chickens. Juan Zhang, et al. Animals (Basel). 2020 Mar;10(3):439. PMC7143458, F3

Possible Homo sapiens genes, matched automatically to the figure's text: OMP, TAM, AN
